# IL13 (interleukin 13)

Organism: Homo sapiens
Source: CollecTRI2
Regulator class: other regulator or complex
Content: signed links from curated resources and from text mining of abstracts (ExTRI2); counts in brackets are statements of an increase or a decrease

Activated targets (3):
- AICDA (activation induced cytidine deaminase): GOA
- CD36 (CD36 molecule (CD36 blood group)): GOA
- IDE (insulin degrading enzyme): GOA
